Transcription factor: Utf1 (undifferentiated embryonic cell transcription factor 1)
Species: Mus musculus
Database: TRRUST v2
Content: regulatory links found by sentence-based text mining and checked by hand

Targets, direction not stated (1):
- Tcf3 (transcription factor 3): PMID 9524124
